(S)-2-hydroxypropylphosphonic acid epoxidase
Rhea reaction RHEA:10808

Enzyme classification: EC 1.11.1.23, (S)-2-hydroxypropylphosphonic acid epoxidase
Equation: (S)-2-hydroxypropylphosphonate + H2O2 = (1R,2S)-epoxypropylphosphonate + 2 H2O
Left side:
- (S)-2-hydroxypropylphosphonate: CHEBI:62246; formula C3H8O4P, charge -1; SMILES C[C@H](O)CP(=O)([O-])O
- H2O2 [hydrogen peroxide]: CHEBI:16240; formula H2O2, charge 0; SMILES OO
Right side:
- (1R,2S)-epoxypropylphosphonate [(1R,2S)-epoxypropylphosphonate(1−)]: CHEBI:62247; formula C3H6O4P, charge -1; SMILES C[C@@H]1O[C@@H]1P(=O)([O-])O
- 2 x H2O [water]: CHEBI:15377; formula H2O, charge 0; SMILES O
Reaction SMILES (left to right): C[C@H](O)CP(=O)([O-])O.[H]OO[H]>>C[C@@H]1O[C@@H]1P(=O)([O-])O.[H]O[H].[H]O[H]
Status: approved, chemically balanced.
Cross-references: MetaCyc RXN-9011; KEGG R08863
Specific form of: AH2 + H2O2 = A + 2 H2O (RHEA:30275)

Enzymes curated in Swiss-Prot (2 proteins, 2 organisms):
- Pseudomonas syringae: hppE, (S)-2-hydroxypropylphosphonic acid epoxidase (Q9JN69; experimental; PMID:18656958)
- Streptomyces wedmorensis: hppE, (S)-2-hydroxypropylphosphonic acid epoxidase (Q56185; experimental; PMID:16015285)

Literature: PMID:18656958, PMID:16015285
